Pathway figure: Model depicting how the COP1-SPA1 E3 ubiquitin ligase complex in C
Paper: Regulation of photoprotection gene expression in Chlamydomonas by a putative E3 ubiquitin ligase complex and a homolog of CONSTANS. Stéphane T. Gabilly, et al. Proc Natl Acad Sci U S A. 2019 Aug 27;116(35):17556-17562. PMC6717296, F5
Text mining of the figure suggests these Homo sapiens genes: COP1, RBX1

Caption: Model depicting how the COP1-SPA1 E3 ubiquitin ligase complex in C. reinhardtii controls the light regulation of qE gene expression through the transcriptional regulator CrCO. In low light, ubiquitination of CrCO by the COP1-SPA1 E3 ubiquitin ligase targets CrCO for degradation. The low level of CrCO that persists in low light activates low levels of transcription from the qE genes (LHCSR1, LHCSR3.1, LHCSR3.2, PSBS1, and PSBS2). In high light, a photoreceptor-mediated signal inhibits the COP1-SPA1 E3 ubiquitin ligase by an undefined mechanism, allowing accumulation of CrCO and its binding to the CO-like binding motif and transcriptional activation of the qE gene promoters. In addition, to explain the high-light induction of qE gene expression in the crco and crco spa1-1 mutants () we hypothesize the existence of a second transcriptional regulator bound to the qE gene promoters that mediates a SPA1/CrCO-independent but high-light-dependent regulatory pathway. Whether this pathway constitutes a second photoreceptor-mediated pathway, possibly integrated with a chloroplast retrograde signaling pathway, is unknown.
